Automatic matches of the figure's words to Homo sapiens gene names (unchecked): BCR, CR2, APC, CD86, CD80, C5, C3, IFNG, CD4

Caption: Complement and adaptive immunity. (A) B cells express complement receptor 2 (CR2; CD21), which binds to C3dg, a C3 breakdown product that functions as an opsonin. C3dg-coated antigens recognized by antigen-specific B-cell receptors plus CR2 initiate engulfment and lower the threshold of B-cell activation, promoting antibody production. (B) Cognate interactions between T cells and antigen-presenting cells (APCs) (T-cell receptor [TCR] +CD28/80/86 or CD40/154) upregulate the expression of multiple alternative pathway components, including C3, C5, fB, fD, C3aR, and C5aR, while simultaneously downregulating decay accelerating factor (DAF) expression (lifting restraint on complement activation). Locally produced C3a and C5a act in an autocrine/paracrine manner through AKT signaling to promote maturation and cytokine production of APCs, Th1/IFN-γ expression, increased proliferation, and decreased apoptosis of T cells. (C) Regulatory T-cell generation, stability, and suppressive function are decreased by C3a and C5a signaling-induced AKT signaling, which impairs nuclear translocation of Foxo1, a transcription factor for FoxP3. AKT, phosphokinase B; pAKT, phosphorylated phosphokinase B; BCR, B cell receptor; iTreg, murine-induced regulatory T cell.
Paper: Molecules Great and Small: The Complement System. Douglas R. Mathern, et al. Clin J Am Soc Nephrol. 2015 Sep 4;10(9):1636-1650. PMC4559511, F2
Pathway figure: Complement and adaptive immunity
